BirA regulon
Nitrosomonas europaea ATCC 19718, RegPrecise 3

Biological process: Biotin biosynthesis
Effector: Biotin
Regulator family: BirA
Regulator locus tag: NE2460
Regulog: BirA - Various betaproteobacteria
Regulator type: Transcription factor
Regulation mode: repressor
Size: 5 genes in 1 operons
Method: comparative genomics reconstruction; positions are relative to the first gene's start codon

Regulated operons:
- bioB-bioF-bioH-bioC-bioD. Site: CTGTTTAAT-(14)-AATTGACAA at -96 (score 7.6). Genes: bioB (NE2300): Biotin synthase (EC 2.8.1.6); bioF (NE2299): 8-amino-7-oxononanoate synthase (EC 2.3.1.47); bioH (NE2298): Biotin synthesis protein bioH; bioC (NE2297): Biotin synthesis protein bioC; bioD (NE2296): Dethiobiotin synthetase (EC 6.3.3.3).
